# RNA polymerase I selectivity factor 1 complex
Organism: Homo sapiens
Complex Portal accession: CPX-7978
Also called: SL1/TIF-IB complex

Triggers pre-initiation complex (PIC) formation through recruitment of RNA polymerase 1 (CPX-2386) at the rDNA promoter by associating with the core promoter of 47S pre-rRNA cooperatively with the nucleolar transcription factor UBTF1 (P17480).

Gene Ontology: RNA polymerase transcription factor SL1 complex (GO:0005668); regulation of DNA-templated transcription (GO:0006355); sequence-specific DNA binding (GO:0043565)

Components:
1. TBP (TATA-box-binding protein, UniProt P20226)
2. TAF1C (TATA box-binding protein-associated factor RNA polymerase I subunit C, UniProt Q15572)
3. TAF1A (TATA box-binding protein-associated factor RNA polymerase I subunit A, UniProt Q15573)
4. TAF1B (TATA box-binding protein-associated factor RNA polymerase I subunit B, UniProt Q53T94)
5. TAF1D (TATA box-binding protein-associated factor RNA polymerase I subunit D, UniProt Q9H5J8)

Reactome: R-HSA-73692
hu.MAP: huMAP3_00597.1, huMAP3_06749.1, huMAP3_00668.1
Evidence: biological system reconstruction evidence based on inference from background scientific knowledge used in manual assertion (ECO:0005547)
References: PMID 31939151, PMID 30693017, PMID 17318177, PMID 15970593